Relations of Homo sapiens LRRC70 in Comparative Toxicogenomics Database, through Pathway Commons

LRRC70 is affected by N(alpha)-methyl-L-tryptophan [PMID 31054353]; aristolochic acid A [PMID 33212167]; bis(2-ethylhexyl) phthalate [PMID 31163220]; bisphenol A [PMID 20170705]; crotonaldehyde [PMID 20471460]; methylmercury chloride [PMID 28001369]; valproic acid [PMID 26272509, 28001369].